Light regulation on ascorbate biosynthesis
Ascorbate and Thiamin: Metabolic Modulators in Plant Acclimation Responses. Laise Rosado-Souza, et al. Plants (Basel). 2020 Jan;9(1):101. PMC7020166, F2

Overview of light regulation on ascorbate biosynthesis. Ascorbate biosynthesis is regulated transcriptionally by the ascorbic acid mannose pathway regulator 1 (AMR1), ethylene response factor 98 (ERF98), and Solanum lycopersicum basic helix–loop–helix (bHLH) transcription factor 59 (slbHLH59; tomato-specific). AMR1 has negative effects on GMP, GME, GGP, GPP, GDH, and GLDH in Arabidopsis. AMR1 expression decreases rapidly under light; thereafter, ascorbate levels increase. AtERF98 is the positive regulator of the ascorbate pathway by directly binding to the promoter of VTC1, and up-regulating the expression of VTC1, VTC2, GDH, and GLDH. The light-specific functionality of ERF98 has yet to be investigated. slbHLH59 activates the genes of the pathway in tomato fruits and increases ascorbate levels under the light. The close homolog of this transcription factor (TF) in Arabidopsis is unfertilized embryo sac 12 (UNE12), however, its role for ascorbate biosynthesis has yet to be investigated. Ascorbate undergoes post-translational regulation via constitutive photomorphogenic9-signalosome subunit 5B (CSN5B), VTC3, and the feedback regulation of VTC2. CSN5B binds to VTC1 and promotes its degradation under the dark. VTC3 is a putative kinase/phosphatase for light regulation of ascorbate. Feedback regulation of ascorbate is controlled by an unusual open reading frame (uORF), located upstream of the VTC2 gene. uORF functionality under the light needs further investigations. Ascorbate is also controlled via photosynthetic and mitochondria electron transport chains, designated as photosynthetic electron transport chain (pETC) and mitochondrial electron transport chain (mETC), respectively. This relationship is bidirectional.
